Inner membrane transport permease yhhJ (yhhJ, b3485, UniProt P0AGH1)

Organism: Escherichia coli K-12 MG1655
Location: Cell inner membrane; Multi-pass membrane protein
General function: Involved in ATP binding

Gene Ontology
Component: cell part; membrane
Function: active transmembrane transporter activity; adenyl nucleotide binding; adenyl ribonucleotide binding; ATP binding; ATPase activity, coupled to transmembrane movement of substances; binding; nucleoside binding; P-P-bond-hydrolysis-driven transmembrane transporter activity; primary active transmembrane transporter activity; purine nucleoside binding; transmembrane transporter activity; transporter activity
Process: establishment of localization; transport

References
PMID 9278503, PMID 15919996, PMID 16738553, PMID 8041620, PMID 8387990